Curated chemical-gene interactions, Comparative Toxicogenomics Database
Organism: Rattus norvegicus

The compound results in increased phosphorylation of protein:
- Mapk1, Mapk3 (PMID 20171977)

The compound binds to protein:
- Ar (PMID 14565775)

Compound: 2,4,2',4'-tetrachlorobiphenyl (MeSH C035976)
